ABCE1
Organism: Homo sapiens
Identifier: P61221
Protein name: ATP-binding cassette sub-family E member 1

Regulation collected from pathway and interaction resources:
1. RNASEL (2-5A-dependent ribonuclease) acts on ABCE1 [HPRD, PhosphoPoint; PMID 7539425]
2. AR (Androgen receptor) induces transcription of ABCE1 [DoRothEA-A, DoRothEA-reviews, HTRIdb, DoRothEA confidence A; PMID 17721441, 20610535]
3. hsa-miR-203a-3p targets the mRNA of ABCE1 [miRDeathDB, miRTarBase; PMID 19843643]
4. hsa-miR-299;hsa-miR-299-5p targets the mRNA of ABCE1 [miRTarBase; PMID 26617714]
5. Binding partners, no direction known: EIF3J [HINT, HuRI, IntAct; PMID 35271311, 32296183]

Intercellular roles and location: intracellular